L-isoleucine biosynthesis II (MetaCyc pathway; reactions matched in BKMS-react)

- maleate hydratase (EC 4.2.1.31); (R)-2-methylmalate dehydratase (EC 4.2.1.35): (R)-2-Methylmalate = 2-methylmaleate + H2O
   note: natural substrates
   ids: KEGG R03896; MetaCyc R-2-METHYLMALATE-DEHYDRATASE-RXN; SABIO-RK 3641; BRENDA BR415
- 2-isopropylmalate synthase (EC 2.3.3.13) [Saccharomyces cerevisiae S288C LEU4, LEU9; Escherichia coli K-12 leuA; Arabidopsis thaliana IPMS1, IPMS2; Bacillus subtilis subsp. subtilis str. 168 leuA]; (R)-citramalate synthase (EC 2.3.3.21): acetyl-CoA + pyruvate + H2O = CoA + (2R)-2-hydroxy-2-methylbutanedioate
   note: natural substrates
   ids: KEGG R07399; MetaCyc RXN-7743; SABIO-RK 9043; BRENDA BR48833
- acetolactate synthase (EC 2.2.1.6) [Saccharomyces cerevisiae S288C ILV2; Escherichia coli K-12 ilvB, ilvG, ilvH, ilvI, ilvM, ilvN; Arabidopsis thaliana ALS; Bacillus subtilis subsp. subtilis str. 168 ilvB, ilvH, alsS]: pyruvate + 2-oxobutyrate = (S)-acetohydroxybutyrate + CO2
   note: TPP-dependent enzymatic reaction (R00014+R04673); natural substrates
   ids: KEGG R08648; MetaCyc ACETOOHBUTSYN-RXN; SABIO-RK 6688; BRENDA BS386670
- branched-chain-amino-acid transaminase (EC 2.6.1.42) [Homo sapiens BCAT1, BCAT2; Mus musculus Bcat1, Bcat2; Saccharomyces cerevisiae S288C BAT1, BAT2; Escherichia coli K-12 ilvE; Arabidopsis thaliana BCAT1, BCAT2, BCAT3, BCAT5, BCAT6; Bacillus subtilis subsp. subtilis str. 168 ilvE, ilvK]; 2-aminohexanoate transaminase (EC 2.6.1.67); (R)-amine:2-oxo acid transaminase (EC 2.6.1.B21): L-isoleucine + 2-oxoglutarate = 3-methyl-2-oxopentanoate + L-glutamate
   note: Also acts on L-leucine and L-valine.; natural substrates
   ids: KEGG R02199; MetaCyc BRANCHED-CHAINAMINOTRANSFERILEU-RXN; SABIO-RK 2171,9086; BRENDA BS356522,BS452227
- dihydroxy-acid dehydratase (EC 4.2.1.9) [Saccharomyces cerevisiae S288C ILV3; Escherichia coli K-12 ilvD; Arabidopsis thaliana DHAD; Bacillus subtilis subsp. subtilis str. 168 ilvD]: (2R,3R)-2,3-dihydroxy-3-methylpentanoate = 3-methyl-2-oxopentanoate + H2O
   note: natural substrates
   ids: KEGG R05070; MetaCyc DIHYDROXYMETVALDEHYDRAT-RXN; BRENDA BS453486
- ketol-acid reductoisomerase [NAD(P)+] (EC 1.1.1.383); ketol-acid reductoisomerase (NADP+) (EC 1.1.1.86) [Saccharomyces cerevisiae S288C ILV5; Escherichia coli K-12 ilvC; Arabidopsis thaliana At3g58610; Bacillus subtilis subsp. subtilis str. 168 ilvC]: (R)-2,3-dihydroxy-3-methylpentanoate + NADP+ = H+ + (S)-2-aceto-2-hydroxybutanoate + NADPH
   note: natural substrates
   ids: MetaCyc ACETOOHBUTREDUCTOISOM-RXN,RXN-16062; BRENDA BS460291
- ketol-acid reductoisomerase [NAD(P)+] (EC 1.1.1.383): (R)-2,3-dihydroxy-3-methylpentanoate + NAD+ = (S)-2-aceto-2-hydroxybutanoate + NADH + H+
   note: natural substrates
   ids: MetaCyc RXN-16062_WOP
-  (EC 1.1.1); 3-isopropylmalate dehydrogenase (EC 1.1.1.85) [Saccharomyces cerevisiae S288C LEU2; Escherichia coli K-12 leuB; Arabidopsis thaliana IMDH1, IMDH2, IMDH3; Bacillus subtilis subsp. subtilis str. 168 leuB]: 2-Oxobutanoate + CO2 + NADH + H+ <=> D-erythro-3-Methylmalate + NAD+
   note: natural substrates
   ids: KEGG R00994; MetaCyc RXN-7745
- no enzyme assigned; (R)-2-methylmalate dehydratase (EC 4.2.1.35): 2-Methylmaleate + H2O <=> D-erythro-3-Methylmalate
   note: natural substrates
   ids: KEGG R03898; MetaCyc RXN-7744
Gene names in square brackets are Swiss-Prot proteins with that EC number.